A human disease entry

[Genes]
  (HPS1) HPS1 (HPS1 biogenesis of lysosomal organelles complex 3 subunit 1)
  (HPS2) AP3B1 (adaptor related protein complex 3 subunit beta 1)
  (HPS3) HPS3 (HPS3 biogenesis of lysosomal organelles complex 2 subunit 1)
  (HPS4) HPS4 (HPS4 biogenesis of lysosomal organelles complex 3 subunit 2)
  (HPS5) HPS5 (HPS5 biogenesis of lysosomal organelles complex 2 subunit 2)
  (HPS6) HPS6 (HPS6 biogenesis of lysosomal organelles complex 2 subunit 3)
  (HPS7) DTNBP1 (dystrobrevin binding protein 1)
  (HPS8) BLOC1S3 (biogenesis of lysosomal organelles complex 1 subunit 3)
  (HPS9) BLOC1S6 (biogenesis of lysosomal organelles complex 1 subunit 6)
  (HPS10) AP3D1 (adaptor related protein complex 3 subunit delta 1)
  (HPS11) BLOC1S5 (biogenesis of lysosomal organelles complex 1 subunit 5)

[Pathways]
  Lysosome (hsa04142)

[Networks]
  Lysosome biogenesis (nt06550)

The disease described above: Hermansky-Pudlak syndrome
KEGG disease H00166
Category: Inherited metabolic disorder

Hermansky-Pudlak syndrome (HPS) is a group of autosomal recessive disorders caused by defects in lysosome-related organelles and characterized by albinism and prolonged bleeding.

[Parent group]
  Defects in lysosomal trafficking
  Lysosomal storage disease

[Classification]
  Human diseases in ICD-11 classification > 14 Diseases of the skin > Genetic or developmental disorders affecting the skin > EC23  Genetic disorders of skin pigmentation
  Pathway-based classification of diseases > Cellular processes > nt06550  Lysosome biogenesis

[Cross-references]
  ICD-11: EC23.20
  MeSH: D022861
  OMIM: 203300 608233 614072 614073 614074 614075 614076 614077 614171 617050 619172

[References]
  Wei ML. Hermansky-Pudlak syndrome: a disease of protein trafficking and organelle function. Pigment Cell Res 19:19-42 (2006) doi:10.1111/j.1600-0749.2005.00289.x
  Di Pietro SM and Dell'Angelica EC. The cell biology of Hermansky-Pudlak syndrome: recent advances. Traffic 6:525-33 (2005) doi:10.1111/j.1600-0854.2005.00299.x
  Starcevic M et al. The molecular machinery for the biogenesis of lysosome-related organelles: lessons from Hermansky-Pudlak syndrome. Semin Cell Dev Biol 13:271-8 (2002) doi:10.1126/science.2363050
  Oh J et al. Positional cloning of a gene for Hermansky-Pudlak syndrome, a disorder of cytoplasmic organelles. Nat Genet 14:300-6 (1996) PMID:8896559 [HPS1]
  Dell'Angelica EC et al. Altered trafficking of lysosomal proteins in Hermansky-Pudlak syndrome due to mutations in the beta 3A subunit of the AP-3 adaptor. Mol Cell 3:11-21 (1999) PMID:10024875 [AP3B1]
  Anikster Y et al. Mutation of a new gene causes a unique form of Hermansky-Pudlak syndrome in a genetic isolate of central Puerto Rico. Nat Genet 28:376-80 (2001) PMID:11455388 [HPS3]
  Suzuki T et al. Hermansky-Pudlak syndrome is caused by mutations in HPS4, the human homolog of the mouse light-ear gene. Nat Genet 30:321-4 (2002) PMID:11836498 [HPS4]
  Zhang Q et al. Ru2 and Ru encode mouse orthologs of the genes mutated in human Hermansky-Pudlak syndrome types 5 and 6. Nat Genet 33:145-53 (2003) PMID:12548288 [HPS5 HPS6]
  Li W et al. Hermansky-Pudlak syndrome type 7 (HPS-7) results from mutant dysbindin, a member of the biogenesis of lysosome-related organelles complex 1 (BLOC-1). Nat Genet 35:84-9 (2003) PMID:12923531 [DTNBP1]
  Morgan NV et al. A germline mutation in BLOC1S3/reduced pigmentation causes a novel variant of Hermansky-Pudlak syndrome (HPS8). Am J Hum Genet 78:160-6 (2006) PMID:16385460 [BLOC1S3]
  Badolato R et al. Exome sequencing reveals a pallidin mutation in a Hermansky-Pudlak-like primary immunodeficiency syndrome. Blood 119:3185-7 (2012) PMID:22461475 [BLOC1S6]
  Ammann S et al. Mutations in AP3D1 associated with immunodeficiency and seizures define a new type of Hermansky-Pudlak syndrome. Blood 127:997-1006 (2016) PMID:26744459 [AP3D1]
  Pennamen P et al. BLOC1S5 pathogenic variants cause a new type of Hermansky-Pudlak syndrome. Genet Med 22:1613-1622 (2020) PMID:32565547 [BLOC1S5]
